Organism: Bacillus subtilis 168
Source: SubtiWiki functional category

Genes and their functions:
- S357 (new_1077024_1077320_c)
   product: independent transcript
- bpsA (BSU_22050): polyketide synthesis
   product: type III polyketide synthase
   EC: 2.3.1.74
   reaction: synthesis of triketide pyrones from long-chain fatty acyl CoA thioesters as starter substrates and malonyl-CoA as an extender substrate [PMID 19465653]; 4-coumaroyl-CoA + 2 H+ + 3 malonyl-CoA => 2',4,4',6'-tetrahydroxychalcone + 3 CO2 + 4 CoA (according to UniProt)
- bpsB (BSU_22040): polyketide synthesis
   product: methyltransferase
   reaction: conversion of triketide pyrones to alkylpyrone methyl ethers [PMID 19465653]
- cdoA (BSU_31140): unknown
   product: cysteine dioxygenase
   reaction: L-cysteine + O2 => cysteine sulfinic acid + H+ [PMID 25307852]
- citH (BSU_39060): citrate uptake
   product: secondary transporter of divalent metal ions/citrate complexes
   localization: cell membrane (according to Swiss-Prot)
- comER (BSU_25600): control of biofilm formation and sporulation via the phosphorelay
   product: putative pyrroline-5-carboxylate reductase
   reaction: the protein does not have significant pyrroline-5-carboxylate reductase activity and does not contribute to proline biosynthesis [PMID 28824574, 11418582]
- cypA (BSU_26740): unknown
   product: cytochrome P450-like enzyme
- fadM (BSU_32850): fatty acid degradation
   reaction: quinone + L-proline => (S)-1-pyrroline-5-carboxylate + quinol + H+ (according to UniProt)
   cofactors: FAD (according to UniProt)
- lplD (BSU_07130): utilization of pectin
   product: alpha-galacturonidase
   reaction: cleavage of alpha-1,4-di-galacturonate [PMID 23416295]; [(1→4)-α-D-galacturonosyl](n) + H2O => [(1→4)-α-D-galacturonosyl](n-1) + α-D-galacturonate (according to UniProt)
   cofactors: NAD, Mn(2+) [PMID 23416295]
- mciZ (BSU_23616): inhibits GTPase activity of ftsZ and Z ring formation during sporulation
   product: ftsZ inhibition peptide
   reaction: inhibits GTPase activity of ftsZand Z ring formation during sporulation [PMID 34521822]
- meeY (BSU_13440): resistance to Mn2+ intoxication, co-translocational metalation of Mn2+-dependent membrane and extracellular enzymes
   product: manganese resistance protein
   reaction: co-translocational metalation of Mn2+-dependent membrane and extracellular enzymes [PMID 37794032]
   localization: cell membrane [PMID 37794032]
- mstX (BSU_31321): unknown
   product: MISTIC
   localization: integral membrane protein that folds autonomously into the membrane, bypassing the cellular translocon machinery [PMID 15731457]
- namZ (BSU_01650): cell wall turnover and recycling
   product: exo-β-N-acetylmuramidase
   reaction: exo-lytic cleavage of β-1,4-MurNAc entities from the non-reducing ends of peptidoglycan chains [PMID 33684445]; hydrolysis of the peptidoglycan-derived disaccharide MurNAc-β-1,4-GlcNAc [PMID 33684445]
- nrnB (BSU_18200): degradation of RNA oligonucleotides
   product: sporulation-specific 3′-5′ exonuclease
   reaction: degradation of RNA (both oligonucleotides and longer RNAs) (3′-5′ exonuclease activity) [PMID 37650646, 19553197]; degradation of pGpG derived from c-di-GMP [PMID 30249708]
- yaaC (BSU_00080): unknown
- yabS (BSU_00650): unknown
- ybeF (BSU_02150): unknown
   localization: cell membrane (according to UniProt)
- ybfJ (BSU_02250): unknown
- ycgH (BSU_03110): unknown
   localization: cell membrane (according to UniProt)
- ycgI (BSU_03120): unknown
- ycgL (BSU_03190): unknown
- yclG (BSU_03680): unknown
- ydzH (BSU_05520): unknown
- ydzR (BSU_05529): unknown
- yetF (BSU_07140): stabilization of spore inner membrane proteins against wet heat
   product: inner spore membrane protein
   localization: inner spore membrane [PMID 37113233]
- yetO (BSU_07250): fatty acid metabolism
   product: NADPH-cytochrome P450 reductase
   EC: 1.6.2.4
   reaction: oxidation of even- and odd-chain saturated and unsaturated fatty acids to the respective omega-3, omega-2 and omega-1 hydroxylated fatty acids [PMID 15375636]; alkane + O2 + reduced [NADPH—hemoprotein reductase] => primary alcohol + H+ + H2O + oxidized [NADPH—hemoprotein reductase] (according to UniProt); NADPH + 2 oxidized [cytochrome P450] => H+ + NADP+ + 2 reduced [cytochrome P450] (according to UniProt)
   cofactors: FAD (according to UniProt)
   localization: cytoplasm (according to Swiss-Prot)
- yezF (BSU_06559): unknown
- yflJ (BSU_07660): unknown
- yflN (BSU_07620): unknown
- yfmA (BSU_07540): unknown
- ygzA (BSU_08770): unknown
- ygzC (BSU_08779): unknown
   product: sporulation protein
- yhcT (BSU_09210): 23S rRNA modification
   product: putative sporulation-specific pseudouridylate synthase
   reaction: uridine in RNA => ψ-uridine in 23S rRNA at positions 1940, 1944, and 1946 [PMID 32629984]
- yhdB (BSU_09350): unknown
- yhdC (BSU_09360): unknown
- yheF (BSU_09740): unknown
- yhfA (BSU_10080): unknown
   localization: cell membrane (according to UniProt)
- yhfN (BSU_10290): unknown
- yhjQ (BSU_10600): delivery of copper to laccase
   product: copper storage protein
   reaction: binding of Cu(I) ions (up to 80 ions per tetramer) to prevent copper toxicity [PMID 27991525]
- yhzF (BSU_10009): unknown
   localization: cell membrane (according to UniProt)
- yisN (BSU_10780): unknown
   localization: cytoplasm (homogeneous) [PMID 16479537]
- yitE (BSU_10960): unknown
   localization: cell membrane (according to UniProt)
- yitQ (BSU_11080): resistance to yitM
   product: anti-toxin
   localization: cell membrane (according to UniProt)
- yizC (BSU_11139): unknown
- yizD (BSU_11549): unknown
   product: sporulation protein
   localization: outer membrane of the forespore [PMID 32061128]
- yjaU (BSU_11280): unknown
- yjaZ (BSU_11350): unknown
- yjbE (BSU_11510): unknown
   localization: cell membrane (according to UniProt)
- yjcZ (BSU_11809): unknown
- yjnA (BSU_12400): unknown
   localization: cell membrane (according to UniProt)
- yjzC (BSU_11260): unknown
- yjzK (BSU_11799): unknown
- ykjA (BSU_13060): unknown
   product: inner spore membrane protein
   localization: cell membrane (according to UniProt); cytoplasm (Homogeneous) [PMID 16479537]
- ykoN (BSU_13350): unknown
- ykoP (BSU_13360): unknown
- ykoQ (BSU_13370): unknown
- ykoS (BSU_13380): unknown
   localization: cell membrane (according to UniProt)
- ykoT (BSU_13390): unknown
   localization: cell membrane (heterogeneous) [PMID 16479537]
- ykpC (BSU_14460): unknown
- ykuS (BSU_14200): unknown
- ykwB (BSU_13940): unknown
- ykzD (BSU_13290): unknown
- ykzE (BSU_13510): unknown
- ykzH (BSU_13050): unknown
- ykzP (BSU_13509): unknown
- ykzR (BSU_13799): unknown
- ykzV (BSU_14569): unknown
- ylaK (BSU_14810): unknown
- ylaM (BSU_14830): glutamine degradation
   product: glutaminase
   EC: 3.5.1.2
   reaction: H2O + L-glutamine => L-glutamate + NH4+ (according to UniProt)
- ymfD (BSU_16825): iron acquisition
   product: bacillibactin exporter
   localization: cell membrane (according to UniProt)
- ymfJ (BSU_16880): unknown
- yncE (BSU_17650): unknown
- yndM (BSU_17830): unknown
- ynfE (BSU_18140): unknown
   modification: phosphorylation on Tyr-12 [PMID 17218307]
- yngK (BSU_18280): unknown
- yngL (BSU_18290): unknown
   localization: cell membrane (according to UniProt)
- ynzE (BSU_18270): unknown
- ynzL (BSU_18019): unknown
- yoaI (BSU_18620): unknown
   reaction: 4-hydroxyphenylacetate + FADH2 + O2 => 3,4-dihydroxyphenylacetate + FAD + H+ + H2O (according to UniProt)
   cofactors: FAD (according to UniProt)
- yoaM (BSU_18660): unknown
- yoaQ (BSU_18700): unknown
- yoaU (BSU_18760): unknown
   product: transcriptional regulator (LysR family)
- yocN (BSU_19280): unknown
- yodL (BSU_19640): control of cell division
   product: modulator of mreB activity
- yodU (BSU_19810): legionaminic acid synthesis
   product: UDP-NAcGlcA inverting 4,6-dehydratase (N-terminal part)
   reaction: SpsM catalyzes the C-4/C-6 dehydration of the UDP-GlcNAc to produce UDP-4-keto-6-deoxy-GlcNAc, this is the first reaction of the legionaminic acid biosynthesis pathway [PMID 32817102]; required for spore crust assembly, legionaminic acid synthesis [PMID 32817102]
   localization: secreted (according to Swiss-Prot)
- yojB (BSU_19510): unknown
   localization: cell membrane (according to UniProt)
- yoyB (BSU_19259): unknown
- yoyE (BSU_19639): unknown
- yoyF (BSU_19669): unknown
- yoyG (BSU_19749): unknown
- yozD (BSU_19660): unknown
   localization: cell membrane (according to Swiss-Prot); Cytoplasm (Homogeneous) [PMID 16479537]
- yozE (BSU_19680): unknown
- yozF (BSU_18710): unknown
- yozN (BSU_19270): unknown
- yozT (BSU_18709): unknown
- ypeQ (BSU_21960): unknown
- yppC (BSU_22300): unknown
   localization: spore core (according to Swiss-Prot)
- yppD (BSU_22280): unknown
- ypqP (BSU_21670): legionaminic acid synthesis
   product: UDP-NAcGlcA inverting 4,6-dehydratase (C-terminal part)
   reaction: SpsM catalyzes the C-4/C-6 dehydration of the UDP-GlcNAc to produce UDP-4-keto-6-deoxy-GlcNAc, this is the first reaction of the legionaminic acid biosynthesis pathway [PMID 32817102]; required for spore crust assembly, legionaminic acid synthesis [PMID 32817102]
- yptA (BSU_22160): unknown
- ypzC (BSU_23320): unknown
- ypzD (BSU_23350): unknown
- ypzG (BSU_22169): unknown
- ypzH (BSU_22849): unknown
- ypzI (BSU_22869): unknown
- yqaN (BSU_26250): unknown
- yqaO (BSU_26240): unknown
- yqcI (BSU_25820): unknown
- yqeC (BSU_25730): unknown
- yqgE (BSU_25010): unknown
   localization: cell membrane (according to UniProt)
- yqgO (BSU_24880): unknown
- yqhO (BSU_24510): unknown
   localization: cell membrane (according to UniProt)
- yqhV (BSU_24440): unknown
   localization: membrane (according to UniProt)
- yqjB (BSU_23940): unknown
   product: putative L,D-transpeptidase
   localization: contains a signal peptide for secretion (according to UniProt)
- yqzO (BSU_26259): unknown
- yrbD (BSU_27810): uptake of alanine
   product: sodium/proton-dependent alanine transporter
- yrbG (BSU_27680): unknown
   product: inner spore membrane protein
   localization: cell membrane (according to UniProt)
- yrrI (BSU_27420): may control cell wall synthesis by the penicillin-binding proteins
   product: similar to coordinator of zonal elongation
   localization: cell membrane (according to UniProt)
- yrzA (BSU_27290): unknown
- yrzE (BSU_27690): unknown
- yrzK (BSU_27570): unknown
   localization: cytoplasm (according to Swiss-Prot)
- yrzN (BSU_26559): unknown
- yrzQ (BSU_27468): unknown
- yrzR (BSU_27469): unknown
- ytcA (BSU_30860): unknown
   reaction: H2O + 2 NAD+ + UDP-α-D-glucose => 3 H+ + 2 NADH + UDP-α-D-glucuronate (according to UniProt)
- ytdA (BSU_30850): unknown
   EC: 2.7.7.9
   reaction: α-D-glucose 1-phosphate + H+ + UTP => diphosphate + UDP-α-D-glucose (according to UniProt)
   localization: outer spore coat [PMID 26577401]
- yteT (BSU_30100): unknown
- ythA (BSU_30710): respiration
   product: cytochrome bd2, menaquinol oxidase (7:1 protons)
   localization: cell membrane (according to UniProt)
- ythB (BSU_30720): respiration
   product: cytochrome bd2, menaquinol oxidase (7:1 protons)
   localization: cell membrane (according to UniProt)
- ytkC (BSU_30640): unknown
   localization: cell membrane (according to UniProt)
- ytvB (BSU_30330): unknown
   localization: cell membrane (according to UniProt)
- ytwI (BSU_29150): unknown
- ytzC (BSU_30470): unknown
- ytzH (BSU_29910): unknown
- ytzL (BSU_30739): unknown
- yueG (BSU_31790): unknown
- yufS (BSU_31590): unknown
   localization: membrane (according to UniProt)
- yugF (BSU_31420): unknown
- yugO (BSU_31322): potassium exporter
   product: potassium channel protein
   localization: inner spore membrane [PMID 26731423]
- yugP (BSU_31310): unknown
- yugS (BSU_31300): unknown
   localization: cell membrane [PMID 30602489]
- yugT (BSU_31290): unknown
   EC: 3.2.1.10
   reaction: Hydrolysis of (1->6)-alpha-D-glucosidic linkages in some oligosaccharides produced from starch and glycogen by alpha-amylase, and in isomaltose (according to UniProt)
- yumB (BSU_32100): unknown
   cofactors: FAD (according to UniProt)
   localization: cell membrane [PMID 24444429]
- yunC (BSU_32360): unknown
- yurZ (BSU_32720): unknown
- yusW (BSU_32950): unknown
- yutC (BSU_32320): unknown
- yutG (BSU_32280): unknown
- yuzE (BSU_31810): unknown
- yuzF (BSU_31820): unknown
- yuzI (BSU_31319): unknown
- yuzL (BSU_32849): unknown
- yuzM (BSU_32859): unknown
- yvaC (BSU_33550): unknown
- yvaM (BSU_33640): unknown
- ywaF (BSU_38440): unknown
   localization: cell membrane (according to UniProt)
- ywbA (BSU_38390): unknown
   localization: cell membrane (according to UniProt)
- ywbB (BSU_38380): unknown
- ywkF (BSU_36990): unknown
   product: sporulation protein
   localization: cell membrane (according to UniProt)
- ywmA (BSU_36790): unknown
- ywnG (BSU_36570): unknown
   localization: membrane (according to UniProt)
- ywoC (BSU_36490): unknown
- ywoD (BSU_36480): unknown
   localization: cell membrane (according to UniProt)
- ywqI (BSU_36200): unknown
- ywqJ (BSU_36190): unknown
   product: LXG toxin
- ywqK (BSU_36180): unknown
   product: antitoxin, inhibition of the cytotoxic activity of ywqJ
- ywqL (BSU_36170): DNA excision repair
   product: endonuclease V
   reaction: Endonucleolytic cleavage at apurinic or apyrimidinic sites to products with a 5'-phosphate (according to UniProt); in vitro endonuclease activity against double-stranded DNAs containing a single uracil (U), hypoxanthine (Hx), xanthine (X) or an AP site [PMID 30726292]; catalyzes a single strand break at the second phosphodiester bond towards the 3'-end of the U and AP lesions [PMID 30726292]
   localization: cytoplasm (according to Swiss-Prot)
- ywrK (BSU_36030): unknown
   localization: cell membrane (according to UniProt)
- yyaL (BSU_40820): unknown
- yybP (BSU_40560): unknown
   localization: cell membrane (according to UniProt)
- yycE (BSU_40430): unknown
- yycN (BSU_40290): unknown
- yycO (BSU_40280): unknown
- yycP (BSU_40270): unknown
- yycQ (BSU_40260): unknown
   localization: cell membrane (according to UniProt)
- yyzB (BSU_40460): unknown

The category is: Newly identified sporulation proteins (based on transcription profiling)

Parent categories: Lifestyles > Sporulation > Sporulation proteins
